Reaction: H2O + Cyanin <-> Glucose + Cyanidin 3-O-beta-D-glucoside (SABIO-RK)
MetaNetX Reaction: MNXR172257

Delphinium grandiflorum: cyanidin 3-O-glucoside 7-O-glucosyltransferase (acyl-glucose) (EC 2.4.1.300).
  - H2O + Cyanin => Cyanidin 3-O-beta-D-glucoside + Glucose; recombinant; pH 6, 30 °C; kcat 0.019 ± 0.002 s^-1, kcat/Km(Cyanin) 170 M^-1 s^-1, Km(Cyanin) 0.0001134 ± 1.56e-05 M, concentration(Cyanin) 2e-05 to 0.0005 M, concentration(unknown compound) 0.00484 to 0.0061 mg/ml
Dianthus caryophyllus: cyanidin 3-O-glucoside 5-O-glucosyltransferase (acyl-glucose) (EC 2.4.1.299).
  - Cyanin + H2O => Glucose + Cyanidin 3-O-beta-D-glucoside; recombinant; pH 6, 30 °C; concentration(Cyanin) 2e-05 to 0.0005 M, Km(Cyanin) 4.87e-05 ± 4.7e-06 M, kcat 0.0195 ± 0.0004 s^-1, concentration(unknown compound) 0.00484 to 0.0061 mg/ml, kcat/Km(Cyanin) 400 M^-1 s^-1
Also curated for: Dianthus caryophyllus EC 2.4.1.299 cyanidin 3-O-glucoside 5-O-glucosyltransferase (acyl-glucose) (PMID 20971893); Delphinium grandiflorum EC 2.4.1.300 cyanidin 3-O-glucoside 7-O-glucosyltransferase (acyl-glucose) (PMID 20971893).